Organism: Homo sapiens
Category: Drug Action

Compounds and other labels in the diagram:
Alcaftadine

Pathway: Alcaftadine Drug Metabolism Action Pathway (SMP0144107, PW145775)